# Regulators of G-protein signaling
Organism: Homo sapiens
Source: HGNC, mainclass

Members (21):
RGS1, RGS10, RGS11, RGS12, RGS13, RGS14, RGS16, RGS17, RGS18, RGS19, RGS2, RGS20, RGS21, RGS22, RGS3, RGS4, RGS5, RGS6, RGS7, RGS8, RGS9